BioModels MODEL0404023805: Nutsch2005_phototaxis_noncyc_attractant_dark (part 2 of 6)

Publication: PMID 17708428

A quantitative model of the switch cycle of an archaeal flagellar motor and its sensory control, Nutsch et al, Biophys. J. 2005 ( 16192281 ) and del Rosario et al, IET Syst. Biol. 2007 ( 17708428 ). This is the non-cyclic model for spontaneous simulations used in creating Figure 5C of del Rosario 2007. The value plotted in the figure is ks*A_43(t)/max(ks*A_43(t)), where ks is a model parameter. In the figure, the asymmetric model with 10% and 50% increase in parameter R_cw are compared with data for spontaneous, repellent and attractant stimuli.
There are 5 SBML models provided:
spontaneous simulations (all light parameters Iuv, Ibl and Ior are zero)
repellent dark (sensor via SRII but with Ibl = 0)
repellent light (sensor via SRII)
attractant dark (sensor via SRI but with Iuv=Ior=0)
attractant light (sensor via SRI)
The 5 SBML files are "symmetric" models since the parameters in the clockwise and counter-clockwise directions are equal. For the asymmetric simulations in Figure 5c, parameter R_cw must be increased 10% and 50%.
We provide the following Matlab code to plot figure 5c using the Systems Biology Toolbox:
---- begining of Matlab code
myodeoptions = odeset('AbsTol', 1e-10, 'RelTol', 1e-8);
dark1 = linspace(0, 2, 1000);
lighton = linspace(2, 2+0.02, 100);
dark2 = linspace(2+0.02, 60, 1000);
%for spontaneous, no need to separate since all dark
tspan = [dark1,lighton(2:end),dark2(2:end)];
sbmodspont = SBmodel('Nutsch2005_phototaxis_noncyc_spont.xml');
sbmodrepdark = SBmodel('Nutsch2005_phototaxis_noncyc_rep_dark.xml');
sbmodreplight = SBmodel('Nutsch2005_phototaxis_noncyc_rep_light.xml');
sbmodattdark = SBmodel('Nutsch2005_phototaxis_noncyc_att_dark.xml');
sbmodattlight = SBmodel('Nutsch2005_phototaxis_noncyc_att_light.xml');
R_cw_nominal = SBparameters(sbmodspont, 'R_cw');
R_cw_10inc = R_cw_nominal + 0.1*R_cw_nominal;
R_cw_50inc = R_cw_nominal + 0.5*R_cw_nominal;
sbmodspont10 = SBparameters(sbmodspont, 'R_cw', R_cw_10inc);
sbmodspont50 = SBparameters(sbmodspont, 'R_cw', R_cw_50inc);
clear sbmodspont
sbmodrepdark10 = SBparameters(sbmodrepdark, 'R_cw', R_cw_10inc);
sbmodreplight10 = SBparameters(sbmodreplight, 'R_cw', R_cw_10inc);
sbmodrepdark50 = SBparameters(sbmodrepdark, 'R_cw', R_cw_50inc);
sbmodreplight50 = SBparameters(sbmodreplight, 'R_cw', R_cw_50inc);
clear sbmodrepdark sbmodreplight
sbmodattdark10 = SBparameters(sbmodattdark, 'R_cw', R_cw_10inc);
sbmodattlight10 = SBparameters(sbmodattlight, 'R_cw', R_cw_10inc);
sbmodattdark50 = SBparameters(sbmodattdark, 'R_cw', R_cw_50inc);
sbmodattlight50 = SBparameters(sbmodattlight, 'R_cw', R_cw_50inc);
clear sbmodattdark sbmodattlight
%Asymmetric Spontaneous Simulations, 10% increase in parameter R_cw
sboutput_spont_Rcw10 = SBsimulate(sbmodspont10, 'ode15s', tspan, [], myodeoptions);
%Asymmetric Spontaneous Simulations, 50% increase in parameter R_cw
sboutput_spont_Rcw50 = SBsimulate(sbmodspont50, 'ode15s', tspan, [], myodeoptions);
%Asymmetric Repellent Simulations, 10% increase in parameter R_cw
sboutput_rep_dark1_Rcw10 = SBsimulate(sbmodrepdark10, 'ode15s', dark1, [], myodeoptions);
initcondafterdark1 = sboutput_rep_dark1_Rcw10.statevalues(end,:);
sboutput_rep_light_Rcw10 = SBsimulate(sbmodreplight10, 'ode15s', lighton, initcondafterdark1, myodeoptions);
initcondafterlight = sboutput_rep_light_Rcw10.statevalues(end,:);
sboutput_rep_dark2_Rcw10 = SBsimulate(sbmodrepdark10, 'ode15s', dark2, initcondafterlight, myodeoptions);
%Asymmetric Repellent Simulations, 50% increase in parmaeter R_cw
sboutput_rep_dark1_Rcw50 = SBsimulate(sbmodrepdark50, 'ode15s', dark1, [], myodeoptions);
initcondafterdark1 = sboutput_rep_dark1_Rcw50.statevalues(end,:);
sboutput_rep_light_Rcw50 = SBsimulate(sbmodreplight50, 'ode15s', lighton, initcondafterdark1, myodeoptions);
initcondafterlight = sboutput_rep_light_Rcw50.statevalues(end,:);
sboutput_rep_dark2_Rcw50 = SBsimulate(sbmodrepdark50, 'ode15s', dark2, initcondafterlight, myodeoptions);
%Asymmetric Attractant Simulations, 10% increase in parameter R_cw
sboutput_att_dark1_Rcw10 = SBsimulate(sbmodattdark10, 'ode15s', dark1, [], myodeoptions);
initcondafterdark1 = sboutput_att_dark1_Rcw10.statevalues(end,:);
sboutput_att_light_Rcw10 = SBsimulate(sbmodattlight10, 'ode15s', lighton, initcondafterdark1, myodeoptions);
initcondafterlight = sboutput_att_light_Rcw10.statevalues(end,:);
sboutput_att_dark2_Rcw10 = SBsimulate(sbmodattdark10, 'ode15s', dark2, initcondafterlight, myodeoptions);
%Asymmetric Attractant Simulations, 50% increase in parameter R_cw
sboutput_att_dark1_Rcw50 = SBsimulate(sbmodattdark50, 'ode15s', dark1, [], myodeoptions);
initcondafterdark1 = sboutput_att_dark1_Rcw50.statevalues(end,:);
sboutput_att_light_Rcw50 = SBsimulate(sbmodattlight50, 'ode15s', lighton, initcondafterdark1, myodeoptions);
initcondafterlight = sboutput_att_light_Rcw50.statevalues(end,:);
sboutput_att_dark2_Rcw50 = SBsimulate(sbmodattdark50, 'ode15s', dark2, initcondafterlight, myodeoptions);
A44cwindex = stateindexSB(sbmodspont10, 'A_cw43');
A44ccwindex = stateindexSB(sbmodspont10, 'A_ccw43');
ks_cw = SBparameters(sbmodspont10, 'ks_cw');
ks_cc = SBparameters(sbmodspont10, 'ks_cc');
yfig5cspontRcw10 = (sboutput_spont_Rcw10.statevalues(:, A44cwindex)*ks_cw + sboutput_spont_Rcw10.statevalues(:, A44ccwindex)*ks_cc) / ...
max(sboutput_spont_Rcw10.statevalues(:, A44cwindex)*ks_cw + sboutput_spont_Rcw10.statevalues(:, A44ccwindex)*ks_cc);
yfig5cspontRcw50 = (sboutput_spont_Rcw50.statevalues(:, A44cwindex)*ks_cw + sboutput_spont_Rcw50.statevalues(:, A44ccwindex)*ks_cc) / ...
max(sboutput_spont_Rcw50.statevalues(:, A44cwindex)*ks_cw + sboutput_spont_Rcw50.statevalues(:, A44ccwindex)*ks_cc);
A44cwindex = stateindexSB(sbmodrepdark10, 'A_cw43');
A44ccwindex = stateindexSB(sbmodrepdark10, 'A_ccw43');
ks_cw = SBparameters(sbmodrepdark10, 'ks_cw');
ks_cc = SBparameters(sbmodrepdark10, 'ks_cc');
tfig5crepRcw10 = [sboutput_rep_dark1_Rcw10.time(:)', sboutput_rep_light_Rcw10.time(:)', sboutput_rep_dark2_Rcw10.time(:)'];
A44cwrepRcw10 = [sboutput_rep_dark1_Rcw10.statevalues(:, A44cwindex);
sboutput_rep_light_Rcw10.statevalues(:, A44cwindex);
sboutput_rep_dark2_Rcw10.statevalues(:, A44cwindex)];
A44ccwrepRcw10 = [sboutput_rep_dark1_Rcw10.statevalues(:, A44ccwindex);
sboutput_rep_light_Rcw10.statevalues(:, A44ccwindex);
sboutput_rep_dark2_Rcw10.statevalues(:, A44ccwindex)];
yfig5crepRcw10 = (A44cwrepRcw10*ks_cw + A44ccwrepRcw10*ks_cc) / ...
max(A44cwrepRcw10*ks_cw + A44ccwrepRcw10*ks_cc);
tfig5crepRcw50 = [sboutput_rep_dark1_Rcw50.time(:)', sboutput_rep_light_Rcw50.time(:)', sboutput_rep_dark2_Rcw50.time(:)'];
A44cwrepRcw50 = [sboutput_rep_dark1_Rcw50.statevalues(:, A44cwindex);
sboutput_rep_light_Rcw50.statevalues(:, A44cwindex);
sboutput_rep_dark2_Rcw50.statevalues(:, A44cwindex)];
A44ccwrepRcw50 = [sboutput_rep_dark1_Rcw50.statevalues(:, A44ccwindex);
sboutput_rep_light_Rcw50.statevalues(:, A44ccwindex);
sboutput_rep_dark2_Rcw50.statevalues(:, A44ccwindex)];
yfig5crepRcw50 = (A44cwrepRcw50*ks_cw + A44ccwrepRcw50*ks_cc) / ...
max(A44cwrepRcw50*ks_cw + A44ccwrepRcw50*ks_cc);
A44cwindex = stateindexSB(sbmodattdark10, 'A_cw43');
A44ccwindex = stateindexSB(sbmodattdark10, 'A_ccw43');
ks_cw = SBparameters(sbmodattdark10, 'ks_cw');
ks_cc = SBparameters(sbmodattdark10, 'ks_cc');
tfig5cattRcw10 = [sboutput_att_dark1_Rcw10.time(:)', sboutput_att_light_Rcw10.time(:)', sboutput_att_dark2_Rcw10.time(:)'];
A44cwattRcw10 = [sboutput_att_dark1_Rcw10.statevalues(:, A44cwindex);
sboutput_att_light_Rcw10.statevalues(:, A44cwindex);
sboutput_att_dark2_Rcw10.statevalues(:, A44cwindex)];
A44ccwattRcw10 = [sboutput_att_dark1_Rcw10.statevalues(:, A44ccwindex);
sboutput_att_light_Rcw10.statevalues(:, A44ccwindex);
sboutput_att_dark2_Rcw10.statevalues(:, A44ccwindex)];
yfig5cattRcw10 = (A44cwattRcw10*ks_cw + A44ccwattRcw10*ks_cc) / ...
max(A44cwattRcw10*ks_cw + A44ccwattRcw10*ks_cc);
tfig5cattRcw50 = [sboutput_att_dark1_Rcw50.time(:)', sboutput_att_light_Rcw50.time(:)', sboutput_att_dark2_Rcw50.time(:)'];
A44cwattRcw50 = [sboutput_att_dark1_Rcw50.statevalues(:, A44cwindex);
sboutput_att_light_Rcw50.statevalues(:, A44cwindex);
sboutput_att_dark2_Rcw50.statevalues(:, A44cwindex)];
A44ccwattRcw50 = [sboutput_att_dark1_Rcw50.statevalues(:, A44ccwindex);
sboutput_att_light_Rcw50.statevalues(:, A44ccwindex);
sboutput_att_dark2_Rcw50.statevalues(:, A44ccwindex)];
yfig5cattRcw50 = (A44cwattRcw50*ks_cw + A44ccwattRcw50*ks_cc) / ...
max(A44cwattRcw50*ks_cw + A44ccwattRcw50*ks_cc);
figure
plot(tfig5crepRcw10, yfig5crepRcw10, 'y', 'linewidth', 2)
hold on
plot(tfig5crepRcw50, yfig5crepRcw50, 'k')
legend('R_{cw} increased 10%', 'R_{cw} increased 50%')
plot(sboutput_spont_Rcw10.time, yfig5cspontRcw10, 'y', 'linewidth', 2)
plot(sboutput_spont_Rcw50.time, yfig5cspontRcw50, 'k')
plot(tfig5cattRcw10, yfig5cattRcw10, 'y', 'linewidth', 2)
plot(tfig5cattRcw50, yfig5cattRcw50, 'k')
grid on
myaxis = axis; axis([0 60 0 1.2])
text(1, 1.1, 'repellent'); text(10, 1.1, 'spontaneous'); text(25, 1.1, 'attractant')
xlabel('time, s'); y

73. R_cw36ass: R_cw36 => R_cw37
   modifier: CheYP_cw (raises the rate)
   rate = CheYP_cw * R_cw36 * (44 - 36) * kassR_cw
   with kassR_cw = 0.5341
74. R_ccw36ass: R_ccw36 => R_ccw37
   modifier: CheYP_ccw (raises the rate)
   rate = CheYP_ccw * R_ccw36 * (44 - 36) * kassR_cc
   with kassR_cc = 0.5341
75. R_cw37ass: R_cw37 => R_cw38
   modifier: CheYP_cw (raises the rate)
   rate = CheYP_cw * R_cw37 * (44 - 37) * kassR_cw
   with kassR_cw = 0.5341
76. R_ccw37ass: R_ccw37 => R_ccw38
   modifier: CheYP_ccw (raises the rate)
   rate = CheYP_ccw * R_ccw37 * (44 - 37) * kassR_cc
   with kassR_cc = 0.5341
77. R_cw38ass: R_cw38 => R_cw39
   modifier: CheYP_cw (raises the rate)
   rate = CheYP_cw * R_cw38 * (44 - 38) * kassR_cw
   with kassR_cw = 0.5341
78. R_ccw38ass: R_ccw38 => R_ccw39
   modifier: CheYP_ccw (raises the rate)
   rate = CheYP_ccw * R_ccw38 * (44 - 38) * kassR_cc
   with kassR_cc = 0.5341
79. R_cw39ass: R_cw39 => R_cw40
   modifier: CheYP_cw (raises the rate)
   rate = CheYP_cw * R_cw39 * (44 - 39) * kassR_cw
   with kassR_cw = 0.5341
80. R_ccw39ass: R_ccw39 => R_ccw40
   modifier: CheYP_ccw (raises the rate)
   rate = CheYP_ccw * R_ccw39 * (44 - 39) * kassR_cc
   with kassR_cc = 0.5341
81. R_cw40ass: R_cw40 => R_cw41
   modifier: CheYP_cw (raises the rate)
   rate = CheYP_cw * R_cw40 * (44 - 40) * kassR_cw
   with kassR_cw = 0.5341
82. R_ccw40ass: R_ccw40 => R_ccw41
   modifier: CheYP_ccw (raises the rate)
   rate = CheYP_ccw * R_ccw40 * (44 - 40) * kassR_cc
   with kassR_cc = 0.5341
83. R_cw41ass: R_cw41 => R_cw42
   modifier: CheYP_cw (raises the rate)
   rate = CheYP_cw * R_cw41 * (44 - 41) * kassR_cw
   with kassR_cw = 0.5341
84. R_ccw41ass: R_ccw41 => R_ccw42
   modifier: CheYP_ccw (raises the rate)
   rate = CheYP_ccw * R_ccw41 * (44 - 41) * kassR_cc
   with kassR_cc = 0.5341
85. R_cw42ass: R_cw42 => R_cw43
   modifier: CheYP_cw (raises the rate)
   rate = CheYP_cw * R_cw42 * (44 - 42) * kassR_cw
   with kassR_cw = 0.5341
86. R_ccw42ass: R_ccw42 => R_ccw43
   modifier: CheYP_ccw (raises the rate)
   rate = CheYP_ccw * R_ccw42 * (44 - 42) * kassR_cc
   with kassR_cc = 0.5341
87. R_cw43ass: R_cw43 => R_cw44
   modifier: CheYP_cw (raises the rate)
   rate = CheYP_cw * R_cw43 * (44 - 43) * kassR_cw
   with kassR_cw = 0.5341
88. R_ccw43ass: R_ccw43 => R_ccw44
   modifier: CheYP_ccw (raises the rate)
   rate = CheYP_ccw * R_ccw43 * (44 - 43) * kassR_cc
   with kassR_cc = 0.5341
89. R_cw1diss: R_cw1 => R_cw0
   rate = R_cw1 * 1 * kdissR_cw
   with kdissR_cw = 0.9314
90. R_ccw1diss: R_ccw1 => R_ccw0
   rate = R_ccw1 * 1 * kdissR_cc
   with kdissR_cc = 0.9314
91. R_cw2diss: R_cw2 => R_cw1
   rate = R_cw2 * 2 * kdissR_cw
   with kdissR_cw = 0.9314
92. R_ccw2diss: R_ccw2 => R_ccw1
   rate = R_ccw2 * 2 * kdissR_cc
   with kdissR_cc = 0.9314
93. R_cw3diss: R_cw3 => R_cw2
   rate = R_cw3 * 3 * kdissR_cw
   with kdissR_cw = 0.9314
94. R_ccw3diss: R_ccw3 => R_ccw2
   rate = R_ccw3 * 3 * kdissR_cc
   with kdissR_cc = 0.9314
95. R_cw4diss: R_cw4 => R_cw3
   rate = R_cw4 * 4 * kdissR_cw
   with kdissR_cw = 0.9314
96. R_ccw4diss: R_ccw4 => R_ccw3
   rate = R_ccw4 * 4 * kdissR_cc
   with kdissR_cc = 0.9314
97. R_cw5diss: R_cw5 => R_cw4
   rate = R_cw5 * 5 * kdissR_cw
   with kdissR_cw = 0.9314
98. R_ccw5diss: R_ccw5 => R_ccw4
   rate = R_ccw5 * 5 * kdissR_cc
   with kdissR_cc = 0.9314
99. R_cw6diss: R_cw6 => R_cw5
   rate = R_cw6 * 6 * kdissR_cw
   with kdissR_cw = 0.9314
100. R_ccw6diss: R_ccw6 => R_ccw5
   rate = R_ccw6 * 6 * kdissR_cc
   with kdissR_cc = 0.9314
101. R_cw7diss: R_cw7 => R_cw6
   rate = R_cw7 * 7 * kdissR_cw
   with kdissR_cw = 0.9314
102. R_ccw7diss: R_ccw7 => R_ccw6
   rate = R_ccw7 * 7 * kdissR_cc
   with kdissR_cc = 0.9314
103. R_cw8diss: R_cw8 => R_cw7
   rate = R_cw8 * 8 * kdissR_cw
   with kdissR_cw = 0.9314
104. R_ccw8diss: R_ccw8 => R_ccw7
   rate = R_ccw8 * 8 * kdissR_cc
   with kdissR_cc = 0.9314
105. R_cw9diss: R_cw9 => R_cw8
   rate = R_cw9 * 9 * kdissR_cw
   with kdissR_cw = 0.9314
106. R_ccw9diss: R_ccw9 => R_ccw8
   rate = R_ccw9 * 9 * kdissR_cc
   with kdissR_cc = 0.9314
107. R_cw10diss: R_cw10 => R_cw9
   rate = R_cw10 * 10 * kdissR_cw
   with kdissR_cw = 0.9314
108. R_ccw10diss: R_ccw10 => R_ccw9
   rate = R_ccw10 * 10 * kdissR_cc
   with kdissR_cc = 0.9314
109. R_cw11diss: R_cw11 => R_cw10
   rate = R_cw11 * 11 * kdissR_cw
   with kdissR_cw = 0.9314
110. R_ccw11diss: R_ccw11 => R_ccw10
   rate = R_ccw11 * 11 * kdissR_cc
   with kdissR_cc = 0.9314
111. R_cw12diss: R_cw12 => R_cw11
   rate = R_cw12 * 12 * kdissR_cw
   with kdissR_cw = 0.9314
112. R_ccw12diss: R_ccw12 => R_ccw11
   rate = R_ccw12 * 12 * kdissR_cc
   with kdissR_cc = 0.9314
113. R_cw13diss: R_cw13 => R_cw12
   rate = R_cw13 * 13 * kdissR_cw
   with kdissR_cw = 0.9314
114. R_ccw13diss: R_ccw13 => R_ccw12
   rate = R_ccw13 * 13 * kdissR_cc
   with kdissR_cc = 0.9314
115. R_cw14diss: R_cw14 => R_cw13
   rate = R_cw14 * 14 * kdissR_cw
   with kdissR_cw = 0.9314
116. R_ccw14diss: R_ccw14 => R_ccw13
   rate = R_ccw14 * 14 * kdissR_cc
   with kdissR_cc = 0.9314
117. R_cw15diss: R_cw15 => R_cw14
   rate = R_cw15 * 15 * kdissR_cw
   with kdissR_cw = 0.9314
118. R_ccw15diss: R_ccw15 => R_ccw14
   rate = R_ccw15 * 15 * kdissR_cc
   with kdissR_cc = 0.9314
119. R_cw16diss: R_cw16 => R_cw15
   rate = R_cw16 * 16 * kdissR_cw
   with kdissR_cw = 0.9314
120. R_ccw16diss: R_ccw16 => R_ccw15
   rate = R_ccw16 * 16 * kdissR_cc
   with kdissR_cc = 0.9314
121. R_cw17diss: R_cw17 => R_cw16
   rate = R_cw17 * 17 * kdissR_cw
   with kdissR_cw = 0.9314
122. R_ccw17diss: R_ccw17 => R_ccw16
   rate = R_ccw17 * 17 * kdissR_cc
   with kdissR_cc = 0.9314
123. R_cw18diss: R_cw18 => R_cw17
   rate = R_cw18 * 18 * kdissR_cw
   with kdissR_cw = 0.9314
124. R_ccw18diss: R_ccw18 => R_ccw17
   rate = R_ccw18 * 18 * kdissR_cc
   with kdissR_cc = 0.9314
125. R_cw19diss: R_cw19 => R_cw18
   rate = R_cw19 * 19 * kdissR_cw
   with kdissR_cw = 0.9314
126. R_ccw19diss: R_ccw19 => R_ccw18
   rate = R_ccw19 * 19 * kdissR_cc
   with kdissR_cc = 0.9314
127. R_cw20diss: R_cw20 => R_cw19
   rate = R_cw20 * 20 * kdissR_cw
   with kdissR_cw = 0.9314
128. R_ccw20diss: R_ccw20 => R_ccw19
   rate = R_ccw20 * 20 * kdissR_cc
   with kdissR_cc = 0.9314
129. R_cw21diss: R_cw21 => R_cw20
   rate = R_cw21 * 21 * kdissR_cw
   with kdissR_cw = 0.9314
130. R_ccw21diss: R_ccw21 => R_ccw20
   rate = R_ccw21 * 21 * kdissR_cc
   with kdissR_cc = 0.9314
131. R_cw22diss: R_cw22 => R_cw21
   rate = R_cw22 * 22 * kdissR_cw
   with kdissR_cw = 0.9314
132. R_ccw22diss: R_ccw22 => R_ccw21
   rate = R_ccw22 * 22 * kdissR_cc
   with kdissR_cc = 0.9314
133. R_cw23diss: R_cw23 => R_cw22
   rate = R_cw23 * 23 * kdissR_cw
   with kdissR_cw = 0.9314
134. R_ccw23diss: R_ccw23 => R_ccw22
   rate = R_ccw23 * 23 * kdissR_cc
   with kdissR_cc = 0.9314
135. R_cw24diss: R_cw24 => R_cw23
   rate = R_cw24 * 24 * kdissR_cw
   with kdissR_cw = 0.9314
136. R_ccw24diss: R_ccw24 => R_ccw23
   rate = R_ccw24 * 24 * kdissR_cc
   with kdissR_cc = 0.9314
137. R_cw25diss: R_cw25 => R_cw24
   rate = R_cw25 * 25 * kdissR_cw
   with kdissR_cw = 0.9314
138. R_ccw25diss: R_ccw25 => R_ccw24
   rate = R_ccw25 * 25 * kdissR_cc
   with kdissR_cc = 0.9314
139. R_cw26diss: R_cw26 => R_cw25
   rate = R_cw26 * 26 * kdissR_cw
   with kdissR_cw = 0.9314
140. R_ccw26diss: R_ccw26 => R_ccw25
   rate = R_ccw26 * 26 * kdissR_cc
   with kdissR_cc = 0.9314
141. R_cw27diss: R_cw27 => R_cw26
   rate = R_cw27 * 27 * kdissR_cw
   with kdissR_cw = 0.9314
142. R_ccw27diss: R_ccw27 => R_ccw26
   rate = R_ccw27 * 27 * kdissR_cc
   with kdissR_cc = 0.9314
143. R_cw28diss: R_cw28 => R_cw27
   rate = R_cw28 * 28 * kdissR_cw
   with kdissR_cw = 0.9314
144. R_ccw28diss: R_ccw28 => R_ccw27
   rate = R_ccw28 * 28 * kdissR_cc
   with kdissR_cc = 0.9314
145. R_cw29diss: R_cw29 => R_cw28
   rate = R_cw29 * 29 * kdissR_cw
   with kdissR_cw = 0.9314
146. R_ccw29diss: R_ccw29 => R_ccw28
   rate = R_ccw29 * 29 * kdissR_cc
   with kdissR_cc = 0.9314
147. R_cw30diss: R_cw30 => R_cw29
   rate = R_cw30 * 30 * kdissR_cw
   with kdissR_cw = 0.9314
148. R_ccw30diss: R_ccw30 => R_ccw29
   rate = R_ccw30 * 30 * kdissR_cc
   with kdissR_cc = 0.9314
149. R_cw31diss: R_cw31 => R_cw30
   rate = R_cw31 * 31 * kdissR_cw
   with kdissR_cw = 0.9314
150. R_ccw31diss: R_ccw31 => R_ccw30
   rate = R_ccw31 * 31 * kdissR_cc
   with kdissR_cc = 0.9314
151. R_cw32diss: R_cw32 => R_cw31
   rate = R_cw32 * 32 * kdissR_cw
   with kdissR_cw = 0.9314
152. R_ccw32diss: R_ccw32 => R_ccw31
   rate = R_ccw32 * 32 * kdissR_cc
   with kdissR_cc = 0.9314
153. R_cw33diss: R_cw33 => R_cw32
   rate = R_cw33 * 33 * kdissR_cw
   with kdissR_cw = 0.9314
154. R_ccw33diss: R_ccw33 => R_ccw32
   rate = R_ccw33 * 33 * kdissR_cc
   with kdissR_cc = 0.9314
155. R_cw34diss: R_cw34 => R_cw33
   rate = R_cw34 * 34 * kdissR_cw
   with kdissR_cw = 0.9314
156. R_ccw34diss: R_ccw34 => R_ccw33
   rate = R_ccw34 * 34 * kdissR_cc
   with kdissR_cc = 0.9314
157. R_cw35diss: R_cw35 => R_cw34
   rate = R_cw35 * 35 * kdissR_cw
   with kdissR_cw = 0.9314
158. R_ccw35diss: R_ccw35 => R_ccw34
   rate = R_ccw35 * 35 * kdissR_cc
   with kdissR_cc = 0.9314
159. R_cw36diss: R_cw36 => R_cw35
   rate = R_cw36 * 36 * kdissR_cw
   with kdissR_cw = 0.9314
160. R_ccw36diss: R_ccw36 => R_ccw35
   rate = R_ccw36 * 36 * kdissR_cc
   with kdissR_cc = 0.9314
161. R_cw37diss: R_cw37 => R_cw36
   rate = R_cw37 * 37 * kdissR_cw
   with kdissR_cw = 0.9314
162. R_ccw37diss: R_ccw37 => R_ccw36
   rate = R_ccw37 * 37 * kdissR_cc
   with kdissR_cc = 0.9314
163. R_cw38diss: R_cw38 => R_cw37
   rate = R_cw38 * 38 * kdissR_cw
   with kdissR_cw = 0.9314
164. R_ccw38diss: R_ccw38 => R_ccw37
   rate = R_ccw38 * 38 * kdissR_cc
   with kdissR_cc = 0.9314
165. R_cw39diss: R_cw39 => R_cw38
   rate = R_cw39 * 39 * kdissR_cw
   with kdissR_cw = 0.9314
166. R_ccw39diss: R_ccw39 => R_ccw38
   rate = R_ccw39 * 39 * kdissR_cc
   with kdissR_cc = 0.9314
167. R_cw40diss: R_cw40 => R_cw39
   rate = R_cw40 * 40 * kdissR_cw
   with kdissR_cw = 0.9314
168. R_ccw40diss: R_ccw40 => R_ccw39
   rate = R_ccw40 * 40 * kdissR_cc
   with kdissR_cc = 0.9314
169. R_cw41diss: R_cw41 => R_cw40
   rate = R_cw41 * 41 * kdissR_cw
   with kdissR_cw = 0.9314
170. R_ccw41diss: R_ccw41 => R_ccw40
   rate = R_ccw41 * 41 * kdissR_cc
   with kdissR_cc = 0.9314
171. R_cw42diss: R_cw42 => R_cw41
   rate = R_cw42 * 42 * kdissR_cw
   with kdissR_cw = 0.9314
172. R_ccw42diss: R_ccw42 => R_ccw41
   rate = R_ccw42 * 42 * kdissR_cc
   with kdissR_cc = 0.9314
173. R_cw43diss: R_cw43 => R_cw42
   rate = R_cw43 * 43 * kdissR_cw
   with kdissR_cw = 0.9314
174. R_ccw43diss: R_ccw43 => R_ccw42
   rate = R_ccw43 * 43 * kdissR_cc
   with kdissR_cc = 0.9314
175. R_cw44diss: R_cw44 => R_cw43
   rate = R_cw44 * 44 * kdissR_cw
   with kdissR_cw = 0.9314
176. R_ccw44diss: R_ccw44 => R_ccw43
   rate = R_ccw44 * 44 * kdissR_cc
   with kdissR_cc = 0.9314
177. R_cw0toC_cw0: R_cw0 => C_cw0
   rate = R_cw0 * k10_cw * exp(0 * R_cw)
   with k10_cw = 810000, R_cw = 0.6
178. R_ccw0toC_ccw0: R_ccw0 => C_ccw0
   rate = R_ccw0 * k10_cc * exp(0 * R_cc)
   with k10_cc = 810000, R_cc = 0.6
179. R_cw1toC_cw1: R_cw1 => C_cw1
   rate = R_cw1 * k10_cw * exp((-1) * R_cw)
   with k10_cw = 810000, R_cw = 0.6
180. R_ccw1toC_ccw1: R_ccw1 => C_ccw1
   rate = R_ccw1 * k10_cc * exp((-1) * R_cc)
   with k10_cc = 810000, R_cc = 0.6
181. R_cw2toC_cw2: R_cw2 => C_cw2
   rate = R_cw2 * k10_cw * exp((-2) * R_cw)
   with k10_cw = 810000, R_cw = 0.6
182. R_ccw2toC_ccw2: R_ccw2 => C_ccw2
   rate = R_ccw2 * k10_cc * exp((-2) * R_cc)
   with k10_cc = 810000, R_cc = 0.6
183. R_cw3toC_cw3: R_cw3 => C_cw3
   rate = R_cw3 * k10_cw * exp((-3) * R_cw)
   with k10_cw = 810000, R_cw = 0.6
184. R_ccw3toC_ccw3: R_ccw3 => C_ccw3
   rate = R_ccw3 * k10_cc * exp((-3) * R_cc)
   with k10_cc = 810000, R_cc = 0.6
185. R_cw4toC_cw4: R_cw4 => C_cw4
   rate = R_cw4 * k10_cw * exp((-4) * R_cw)
   with k10_cw = 810000, R_cw = 0.6
186. R_ccw4toC_ccw4: R_ccw4 => C_ccw4
   rate = R_ccw4 * k10_cc * exp((-4) * R_cc)
   with k10_cc = 810000, R_cc = 0.6
187. R_cw5toC_cw5: R_cw5 => C_cw5
   rate = R_cw5 * k10_cw * exp((-5) * R_cw)
   with k10_cw = 810000, R_cw = 0.6
188. R_ccw5toC_ccw5: R_ccw5 => C_ccw5
   rate = R_ccw5 * k10_cc * exp((-5) * R_cc)
   with k10_cc = 810000, R_cc = 0.6
189. R_cw6toC_cw6: R_cw6 => C_cw6
   rate = R_cw6 * k10_cw * exp((-6) * R_cw)
   with k10_cw = 810000, R_cw = 0.6
190. R_ccw6toC_ccw6: R_ccw6 => C_ccw6
   rate = R_ccw6 * k10_cc * exp((-6) * R_cc)
   with k10_cc = 810000, R_cc = 0.6
191. R_cw7toC_cw7: R_cw7 => C_cw7
   rate = R_cw7 * k10_cw * exp((-7) * R_cw)
   with k10_cw = 810000, R_cw = 0.6
192. R_ccw7toC_ccw7: R_ccw7 => C_ccw7
   rate = R_ccw7 * k10_cc * exp((-7) * R_cc)
   with k10_cc = 810000, R_cc = 0.6
193. R_cw8toC_cw8: R_cw8 => C_cw8
   rate = R_cw8 * k10_cw * exp((-8) * R_cw)
   with k10_cw = 810000, R_cw = 0.6
194. R_ccw8toC_ccw8: R_ccw8 => C_ccw8
   rate = R_ccw8 * k10_cc * exp((-8) * R_cc)
   with k10_cc = 810000, R_cc = 0.6
195. R_cw9toC_cw9: R_cw9 => C_cw9
   rate = R_cw9 * k10_cw * exp((-9) * R_cw)
   with k10_cw = 810000, R_cw = 0.6
196. R_ccw9toC_ccw9: R_ccw9 => C_ccw9
   rate = R_ccw9 * k10_cc * exp((-9) * R_cc)
   with k10_cc = 810000, R_cc = 0.6
197. R_cw10toC_cw10: R_cw10 => C_cw10
   rate = R_cw10 * k10_cw * exp((-10) * R_cw)
   with k10_cw = 810000, R_cw = 0.6
198. R_ccw10toC_ccw10: R_ccw10 => C_ccw10
   rate = R_ccw10 * k10_cc * exp((-10) * R_cc)
   with k10_cc = 810000, R_cc = 0.6
199. R_cw11toC_cw11: R_cw11 => C_cw11
   rate = R_cw11 * k10_cw * exp((-11) * R_cw)
   with k10_cw = 810000, R_cw = 0.6
200. R_ccw11toC_ccw11: R_ccw11 => C_ccw11
   rate = R_ccw11 * k10_cc * exp((-11) * R_cc)
   with k10_cc = 810000, R_cc = 0.6
201. R_cw12toC_cw12: R_cw12 => C_cw12
   rate = R_cw12 * k10_cw * exp((-12) * R_cw)
   with k10_cw = 810000, R_cw = 0.6
202. R_ccw12toC_ccw12: R_ccw12 => C_ccw12
   rate = R_ccw12 * k10_cc * exp((-12) * R_cc)
   with k10_cc = 810000, R_cc = 0.6
203. R_cw13toC_cw13: R_cw13 => C_cw13
   rate = R_cw13 * k10_cw * exp((-13) * R_cw)
   with k10_cw = 810000, R_cw = 0.6
204. R_ccw13toC_ccw13: R_ccw13 => C_ccw13
   rate = R_ccw13 * k10_cc * exp((-13) * R_cc)
   with k10_cc = 810000, R_cc = 0.6
205. R_cw14toC_cw14: R_cw14 => C_cw14
   rate = R_cw14 * k10_cw * exp((-14) * R_cw)
   with k10_cw = 810000, R_cw = 0.6
206. R_ccw14toC_ccw14: R_ccw14 => C_ccw14
   rate = R_ccw14 * k10_cc * exp((-14) * R_cc)
   with k10_cc = 810000, R_cc = 0.6
207. R_cw15toC_cw15: R_cw15 => C_cw15
   rate = R_cw15 * k10_cw * exp((-15) * R_cw)
   with k10_cw = 810000, R_cw = 0.6
208. R_ccw15toC_ccw15: R_ccw15 => C_ccw15
   rate = R_ccw15 * k10_cc * exp((-15) * R_cc)
   with k10_cc = 810000, R_cc = 0.6
209. R_cw16toC_cw16: R_cw16 => C_cw16
   rate = R_cw16 * k10_cw * exp((-16) * R_cw)
   with k10_cw = 810000, R_cw = 0.6
210. R_ccw16toC_ccw16: R_ccw16 => C_ccw16
   rate = R_ccw16 * k10_cc * exp((-16) * R_cc)
   with k10_cc = 810000, R_cc = 0.6
211. R_cw17toC_cw17: R_cw17 => C_cw17
   rate = R_cw17 * k10_cw * exp((-17) * R_cw)
   with k10_cw = 810000, R_cw = 0.6
212. R_ccw17toC_ccw17: R_ccw17 => C_ccw17
   rate = R_ccw17 * k10_cc * exp((-17) * R_cc)
   with k10_cc = 810000, R_cc = 0.6
213. R_cw18toC_cw18: R_cw18 => C_cw18
   rate = R_cw18 * k10_cw * exp((-18) * R_cw)
   with k10_cw = 810000, R_cw = 0.6
214. R_ccw18toC_ccw18: R_ccw18 => C_ccw18
   rate = R_ccw18 * k10_cc * exp((-18) * R_cc)
   with k10_cc = 810000, R_cc = 0.6
215. R_cw19toC_cw19: R_cw19 => C_cw19
   rate = R_cw19 * k10_cw * exp((-19) * R_cw)
   with k10_cw = 810000, R_cw = 0.6
216. R_ccw19toC_ccw19: R_ccw19 => C_ccw19
   rate = R_ccw19 * k10_cc * exp((-19) * R_cc)
   with k10_cc = 810000, R_cc = 0.6
217. R_cw20toC_cw20: R_cw20 => C_cw20
   rate = R_cw20 * k10_cw * exp((-20) * R_cw)
   with k10_cw = 810000, R_cw = 0.6
218. R_ccw20toC_ccw20: R_ccw20 => C_ccw20
   rate = R_ccw20 * k10_cc * exp((-20) * R_cc)
   with k10_cc = 810000, R_cc = 0.6
219. R_cw21toC_cw21: R_cw21 => C_cw21
   rate = R_cw21 * k10_cw * exp((-21) * R_cw)
   with k10_cw = 810000, R_cw = 0.6
220. R_ccw21toC_ccw21: R_ccw21 => C_ccw21
   rate = R_ccw21 * k10_cc * exp((-21) * R_cc)
   with k10_cc = 810000, R_cc = 0.6
221. R_cw22toC_cw22: R_cw22 => C_cw22
   rate = R_cw22 * k10_cw * exp((-22) * R_cw)
   with k10_cw = 810000, R_cw = 0.6
222. R_ccw22toC_ccw22: R_ccw22 => C_ccw22
   rate = R_ccw22 * k10_cc * exp((-22) * R_cc)
   with k10_cc = 810000, R_cc = 0.6
223. R_cw23toC_cw23: R_cw23 => C_cw23
   rate = R_cw23 * k10_cw * exp((-23) * R_cw)
   with k10_cw = 810000, R_cw = 0.6
224. R_ccw23toC_ccw23: R_ccw23 => C_ccw23
   rate = R_ccw23 * k10_cc * exp((-23) * R_cc)
   with k10_cc = 810000, R_cc = 0.6
225. R_cw24toC_cw24: R_cw24 => C_cw24
   rate = R_cw24 * k10_cw * exp((-24) * R_cw)
   with k10_cw = 810000, R_cw = 0.6
226. R_ccw24toC_ccw24: R_ccw24 => C_ccw24
   rate = R_ccw24 * k10_cc * exp((-24) * R_cc)
   with k10_cc = 810000, R_cc = 0.6
227. R_cw25toC_cw25: R_cw25 => C_cw25
   rate = R_cw25 * k10_cw * exp((-25) * R_cw)
   with k10_cw = 810000, R_cw = 0.6
228. R_ccw25toC_ccw25: R_ccw25 => C_ccw25
   rate = R_ccw25 * k10_cc * exp((-25) * R_cc)
   with k10_cc = 810000, R_cc = 0.6
229. R_cw26toC_cw26: R_cw26 => C_cw26
   rate = R_cw26 * k10_cw * exp((-26) * R_cw)
   with k10_cw = 810000, R_cw = 0.6
230. R_ccw26toC_ccw26: R_ccw26 => C_ccw26
   rate = R_ccw26 * k10_cc * exp((-26) * R_cc)
   with k10_cc = 810000, R_cc = 0.6
231. R_cw27toC_cw27: R_cw27 => C_cw27
   rate = R_cw27 * k10_cw * exp((-27) * R_cw)
   with k10_cw = 810000, R_cw = 0.6
232. R_ccw27toC_ccw27: R_ccw27 => C_ccw27
   rate = R_ccw27 * k10_cc * exp((-27) * R_cc)
   with k10_cc = 810000, R_cc = 0.6
233. R_cw28toC_cw28: R_cw28 => C_cw28
   rate = R_cw28 * k10_cw * exp((-28) * R_cw)
   with k10_cw = 810000, R_cw = 0.6
234. R_ccw28toC_ccw28: R_ccw28 => C_ccw28
   rate = R_ccw28 * k10_cc * exp((-28) * R_cc)
   with k10_cc = 810000, R_cc = 0.6
235. R_cw29toC_cw29: R_cw29 => C_cw29
   rate = R_cw29 * k10_cw * exp((-29) * R_cw)
   with k10_cw = 810000, R_cw = 0.6
236. R_ccw29toC_ccw29: R_ccw29 => C_ccw29
   rate = R_ccw29 * k10_cc * exp((-29) * R_cc)
   with k10_cc = 810000, R_cc = 0.6
237. R_cw30toC_cw30: R_cw30 => C_cw30
   rate = R_cw30 * k10_cw * exp((-30) * R_cw)
   with k10_cw = 810000, R_cw = 0.6
238. R_ccw30toC_ccw30: R_ccw30 => C_ccw30
   rate = R_ccw30 * k10_cc * exp((-30) * R_cc)
   with k10_cc = 810000, R_cc = 0.6
239. R_cw31toC_cw31: R_cw31 => C_cw31
   rate = R_cw31 * k10_cw * exp((-31) * R_cw)
   with k10_cw = 810000, R_cw = 0.6
240. R_ccw31toC_ccw31: R_ccw31 => C_ccw31
   rate = R_ccw31 * k10_cc * exp((-31) * R_cc)
   with k10_cc = 810000, R_cc = 0.6
241. R_cw32toC_cw32: R_cw32 => C_cw32
   rate = R_cw32 * k10_cw * exp((-32) * R_cw)
   with k10_cw = 810000, R_cw = 0.6
242. R_ccw32toC_ccw32: R_ccw32 => C_ccw32
   rate = R_ccw32 * k10_cc * exp((-32) * R_cc)
   with k10_cc = 810000, R_cc = 0.6
243. R_cw33toC_cw33: R_cw33 => C_cw33
   rate = R_cw33 * k10_cw * exp((-33) * R_cw)
   with k10_cw = 810000, R_cw = 0.6
244. R_ccw33toC_ccw33: R_ccw33 => C_ccw33
   rate = R_ccw33 * k10_cc * exp((-33) * R_cc)
   with k10_cc = 810000, R_cc = 0.6
245. R_cw34toC_cw34: R_cw34 => C_cw34
   rate = R_cw34 * k10_cw * exp((-34) * R_cw)
   with k10_cw = 810000, R_cw = 0.6
246. R_ccw34toC_ccw34: R_ccw34 => C_ccw34
   rate = R_ccw34 * k10_cc * exp((-34) * R_cc)
   with k10_cc = 810000, R_cc = 0.6
247. R_cw35toC_cw35: R_cw35 => C_cw35
   rate = R_cw35 * k10_cw * exp((-35) * R_cw)
   with k10_cw = 810000, R_cw = 0.6